Curated chemical-gene interactions, Comparative Toxicogenomics Database (part 2 of 6)
Organism: Rattus norvegicus

- [the compound co-treated with alpha-Tocopherol] inhibits the reaction [sodium arsenite results in increased expression of GSDMA mRNA] (PMID 37704839)
- the compound inhibits the reaction [Excitatory Amino Acid Agonists results in increased phosphorylation of GSK3B protein] (PMID 24675465)
- the compound inhibits the reaction [bisphenol A results in decreased activity of GSR protein] (PMID 12767684)
- the compound inhibits the reaction [Chlorodiphenyl (54% Chlorine) results in decreased activity of GSR protein] (PMID 16248992, 16298753)
- the compound inhibits the reaction [Cyclosporine results in decreased activity of GSR protein] (PMID 19391111)
- the compound inhibits the reaction [Dibutyl Phthalate results in decreased expression of GSR mRNA] (PMID 28415704)
- the compound inhibits the reaction [[lead acetate results in increased abundance of Lead] which results in decreased activity of GSR protein] (PMID 32407874)
- the compound inhibits the reaction [Potassium Dichromate results in decreased activity of GSR protein] (PMID 23470461)
- the compound inhibits the reaction [Potassium Dichromate results in decreased expression of GSR mRNA] (PMID 23470461)
- the compound inhibits the reaction [sodium arsenite results in decreased activity of GSR protein] (PMID 23194016)
- the compound inhibits the reaction [sodium arsenite results in decreased expression of GSR protein] (PMID 19429265)
- 2-aminoethoxydiphenyl borate inhibits the reaction [the compound inhibits the reaction [Dibutyl Phthalate results in decreased expression of GST mRNA]] (PMID 32028152)
- the compound inhibits the reaction [Dibutyl Phthalate results in decreased expression of GST mRNA] (PMID 32028152)
- the compound inhibits the reaction [Potassium Dichromate results in decreased expression of GSTA4 mRNA] (PMID 23470461)
- the compound inhibits the reaction [chromium hexavalent ion results in decreased expression of GSTM1 mRNA] (PMID 23470461)
- the compound inhibits the reaction [Potassium Dichromate results in decreased expression of GSTM1 mRNA] (PMID 23470461)
- the compound inhibits the reaction [Potassium Dichromate results in decreased expression of GSTM2 mRNA] (PMID 23470461)
- the compound inhibits the reaction [lead acetate results in decreased expression of GUCY1B1 protein] (PMID 11729227)
- GULO protein results in increased chemical synthesis of the compound (PMID 30606963)
- [ferulic acid co-treated with the compound] inhibits the reaction [Isoproterenol results in increased activity of GUSB protein] (PMID 17045618)
- [the compound co-treated with Vitamin E] inhibits the reaction [Diethylhexyl Phthalate results in decreased expression of HES1 protein] (PMID 29663635)
- the compound inhibits the reaction [Hydrogen Peroxide results in decreased hydroxylation of HIF1A protein] (PMID 20881940)
- the compound inhibits the reaction [Cadmium Chloride results in decreased expression of HMGCL mRNA] (PMID 38284084)
- [the compound co-treated with Vitamin E] inhibits the reaction [Diethylhexyl Phthalate results in decreased expression of HMOX1 protein] (PMID 30320191)
- [the compound co-treated with Vitamin E] inhibits the reaction [Diethylhexyl Phthalate results in increased expression of HMOX1 protein] (PMID 29663635, 29940330)
- the compound inhibits the reaction [Ethylene Chlorohydrin results in increased expression of HMOX1 mRNA] (PMID 31585129)
- the compound inhibits the reaction [Ethylene Chlorohydrin results in increased expression of HMOX1 protein] (PMID 31585129)
- [beta-glycerophosphoric acid co-treated with the compound co-treated with Dexamethasone] affects the expression of HMOX1 mRNA (PMID 27028516)
- [beta-glycerophosphoric acid co-treated with the compound co-treated with Dexamethasone] affects the expression of HMOX1 protein (PMID 27028516)
- Hydrogen Peroxide affects the reaction [[beta-glycerophosphoric acid co-treated with the compound co-treated with Dexamethasone] affects the expression of HMOX1 mRNA] (PMID 27028516)
- Hydrogen Peroxide affects the reaction [[beta-glycerophosphoric acid co-treated with the compound co-treated with Dexamethasone] affects the expression of HMOX1 protein] (PMID 27028516)
- Hydrogen Peroxide affects the reaction [Quercetin affects the reaction [[beta-glycerophosphoric acid co-treated with the compound co-treated with Dexamethasone] affects the expression of HMOX1 mRNA]] (PMID 27028516)
- Hydrogen Peroxide affects the reaction [Quercetin affects the reaction [[beta-glycerophosphoric acid co-treated with the compound co-treated with Dexamethasone] affects the expression of HMOX1 protein]] (PMID 27028516)
- Methamphetamine promotes the reaction [the compound results in increased expression of HMOX1 mRNA] (PMID 23022510)
- Methamphetamine promotes the reaction [the compound results in increased expression of HMOX1 protein] (PMID 23022510)
- Quercetin affects the reaction [[beta-glycerophosphoric acid co-treated with the compound co-treated with Dexamethasone] affects the expression of HMOX1 mRNA] (PMID 27028516)
- Quercetin affects the reaction [[beta-glycerophosphoric acid co-treated with the compound co-treated with Dexamethasone] affects the expression of HMOX1 protein] (PMID 27028516)
- Quercetin affects the reaction [Hydrogen Peroxide affects the reaction [[beta-glycerophosphoric acid co-treated with the compound co-treated with Dexamethasone] affects the expression of HMOX1 protein]] (PMID 27028516)
- SB 203580 inhibits the reaction [the compound results in increased expression of HMOX1 protein] (PMID 23022510)
- [the compound co-treated with alpha-Tocopherol] inhibits the reaction [sodium arsenite results in decreased expression of HNRNPCL1 mRNA] (PMID 37704839)
- the compound inhibits the reaction [2-amino-1-methyl-6-phenylimidazo(4,5-b)pyridine results in increased mutagenesis of HPRT1 gene] (PMID 12467141)
- the compound inhibits the reaction [chromium hexavalent ion results in decreased expression of HSD17B1 mRNA] (PMID 18602937)
- the compound inhibits the reaction [chromium hexavalent ion results in decreased expression of HSD17B2 mRNA] (PMID 18602937)
- the compound inhibits the reaction [Chlorodiphenyl (54% Chlorine) results in decreased expression of HSD17B3 mRNA] (PMID 17280759)
- [Selenium co-treated with retinol acetate co-treated with the compound co-treated with alpha-Tocopherol] inhibits the reaction [Cadmium results in decreased expression of HSD17B3 mRNA] (PMID 33372294)
- the compound inhibits the reaction [Chlorodiphenyl (54% Chlorine) results in decreased expression of HSD3B1 mRNA] (PMID 17280759)
- [Selenium co-treated with retinol acetate co-treated with the compound co-treated with alpha-Tocopherol] inhibits the reaction [Cadmium results in decreased expression of HSD3B1 mRNA] (PMID 33372294)
- [the compound co-treated with alpha-Tocopherol] inhibits the reaction [sodium arsenite results in decreased expression of HSPB1 mRNA] (PMID 37704839)
- IAPP protein promotes the reaction [[Copper co-treated with the compound] results in increased abundance of Hydrogen Peroxide] (PMID 23793354)
- IAPP protein promotes the reaction [[Copper co-treated with the compound] results in increased abundance of Hydroxyl Radical] (PMID 23793354)
- [beta-glycerophosphoric acid co-treated with the compound co-treated with Dexamethasone] affects the expression of IBSP mRNA (PMID 27028516)
- Hydrogen Peroxide affects the reaction [[beta-glycerophosphoric acid co-treated with the compound co-treated with Dexamethasone] affects the expression of IBSP mRNA] (PMID 27028516)
- Quercetin affects the reaction [Hydrogen Peroxide affects the reaction [[beta-glycerophosphoric acid co-treated with the compound co-treated with Dexamethasone] affects the expression of IBSP mRNA]] (PMID 27028516)
- [alpha-Tocopherol co-treated with the compound] inhibits the reaction [sodium arsenite results in increased expression of ICAM1 protein] (PMID 39325335)
- the compound inhibits the reaction [Formaldehyde results in increased expression of IFNG mRNA] (PMID 27020608)
- the compound inhibits the reaction [Cadmium Chloride results in decreased expression of IGF1 mRNA] (PMID 38284084)
- [alpha-Tocopherol co-treated with beta Carotene co-treated with the compound co-treated with Zinc co-treated with Sodium Selenite] results in decreased expression of IGFBP5 mRNA (PMID 23859036)
- [alpha-Tocopherol co-treated with the compound] inhibits the reaction [sodium arsenite results in increased expression of IL1 protein] (PMID 39325335)
- the compound inhibits the reaction [Formaldehyde promotes the reaction [Lipopolysaccharides results in increased expression of IL10 mRNA]] (PMID 27020608)
- [alpha-Tocopherol co-treated with the compound] inhibits the reaction [sodium arsenite results in increased secretion of IL1B protein] (PMID 39325335)
- the compound deficiency promotes the reaction [lipopolysaccharide, E coli O55-B5 results in increased secretion of IL1B protein] (PMID 30606963)
- the compound inhibits the reaction [lead acetate results in increased expression of IL1B protein] (PMID 22728154)
- the compound inhibits the reaction [lipopolysaccharide, E coli O55-B5 results in increased secretion of IL1B protein] (PMID 30606963)
- the compound inhibits the reaction [Lipopolysaccharides results in increased expression of IL1B mRNA] (PMID 15612528)
- the compound inhibits the reaction [Sodium Fluoride results in increased expression of IL1B protein] (PMID 34089294)
- [alpha-Tocopherol co-treated with the compound] inhibits the reaction [sodium arsenite results in increased expression of IL6 protein] (PMID 39325335)
- [alpha-Tocopherol co-treated with the compound] inhibits the reaction [sodium arsenite results in increased secretion of IL6 protein] (PMID 39325335)
- the compound inhibits the reaction [Cadmium Chloride results in increased secretion of IL6 protein] (PMID 38284084)
- the compound inhibits the reaction [Formaldehyde inhibits the reaction [Lipopolysaccharides results in increased expression of IL6 mRNA]] (PMID 27020608)
- the compound inhibits the reaction [lead acetate results in increased expression of IL6 protein] (PMID 22728154)
- the compound inhibits the reaction [Sodium Fluoride results in increased expression of IL6 protein] (PMID 34089294)
- [the compound co-treated with INS1 protein] results in increased expression of NAMPT mRNA (PMID 20400526)
- [the compound co-treated with Vitamin E] inhibits the reaction [Diethylhexyl Phthalate results in decreased expression of INS1 protein] (PMID 21911000)
- the compound inhibits the reaction [INS1 protein results in increased secretion of LEP protein] (PMID 20400526)
- [Lutein co-treated with the compound] results in decreased expression of INS1 protein (PMID 12949374)
- [the compound co-treated with Vitamin E] inhibits the reaction [Diethylhexyl Phthalate results in increased expression of INSR mRNA] (PMID 21911000)
- [the compound co-treated with Vitamin E] inhibits the reaction [Diethylhexyl Phthalate results in decreased expression of IRS1 protein] (PMID 21911000)
- [the compound co-treated with Vitamin E] inhibits the reaction [Diethylhexyl Phthalate results in decreased phosphorylation of IRS1 protein] (PMID 21911000)
- [alpha-Tocopherol co-treated with the compound] inhibits the reaction [sodium arsenite results in increased expression of ITGA4 mRNA] (PMID 39325335)
- [alpha-Tocopherol co-treated with the compound] inhibits the reaction [sodium arsenite results in increased expression of ITGA4 protein] (PMID 39325335)
- [the compound co-treated with alpha-Tocopherol] inhibits the reaction [sodium arsenite results in increased expression of ITGA4 mRNA] (PMID 37704839)
- [alpha-Tocopherol co-treated with the compound] inhibits the reaction [sodium arsenite results in increased expression of ITGAM mRNA] (PMID 39325335)
- [alpha-Tocopherol co-treated with the compound] inhibits the reaction [sodium arsenite results in increased expression of ITGAM protein] (PMID 39325335)
- [the compound co-treated with alpha-Tocopherol] inhibits the reaction [sodium arsenite results in increased expression of ITGAM mRNA] (PMID 37704839)
- the compound inhibits the reaction [Dibutyl Phthalate results in increased expression of ITPR1 mRNA] (PMID 32028152)
- [alpha-Tocopherol co-treated with the compound] inhibits the reaction [sodium arsenite results in increased expression of LBP mRNA] (PMID 39325335)
- [the compound co-treated with alpha-Tocopherol] inhibits the reaction [sodium arsenite results in increased expression of LBP mRNA] (PMID 37704839)
- the compound inhibits the reaction [Cadmium Chloride results in decreased expression of LDHAL1 mRNA] (PMID 38284084)
- the compound inhibits the reaction [Cadmium Chloride results in increased secretion of LEP protein] (PMID 38284084)
- the compound inhibits the reaction [Chlorodiphenyl (54% Chlorine) results in decreased expression of LHB protein] (PMID 16248992, 16298753, 17280759)
- the compound inhibits the reaction [chromium hexavalent ion results in decreased expression of LHCGR mRNA] (PMID 18602937)
- [the compound co-treated with alpha-Tocopherol] inhibits the reaction [sodium arsenite results in decreased expression of MAN1A1 mRNA] (PMID 37704839)
- [the compound co-treated with alpha-Tocopherol] inhibits the reaction [sodium arsenite results in increased phosphorylation of MAPK1 protein] (PMID 37704839)
- the compound inhibits the reaction [Ethylene Chlorohydrin results in increased phosphorylation of MAPK1 protein] (PMID 31585129)
- the compound inhibits the reaction [lead acetate results in increased phosphorylation of MAPK1 protein] (PMID 22728154)
- the compound inhibits the reaction [Potassium Dichromate affects the localization of MAPK1 protein modified form] (PMID 21262251)
- [the compound co-treated with alpha-Tocopherol] inhibits the reaction [sodium arsenite results in increased phosphorylation of MAPK3 protein] (PMID 37704839)
- the compound inhibits the reaction [Ethylene Chlorohydrin results in increased phosphorylation of MAPK3 protein] (PMID 31585129)
- the compound inhibits the reaction [lead acetate results in increased phosphorylation of MAPK3 protein] (PMID 22728154)
- the compound inhibits the reaction [Potassium Dichromate affects the localization of MAPK3 protein modified form] (PMID 21262251)
- the compound inhibits the reaction [cyanoginosin LR results in increased phosphorylation of MAPT protein] (PMID 24142891)
- the compound inhibits the reaction [Potassium Dichromate results in decreased expression of MDM2 protein] (PMID 21262251)
- [Selenium co-treated with retinol acetate co-treated with the compound co-treated with alpha-Tocopherol] inhibits the reaction [Cadmium results in decreased expression of MFN1 mRNA] (PMID 33372294)
- [Selenium co-treated with retinol acetate co-treated with the compound co-treated with alpha-Tocopherol] inhibits the reaction [Cadmium results in decreased expression of MFN2 mRNA] (PMID 33372294)
- the compound inhibits the reaction [[kojic acid co-treated with Diethylnitrosamine] results in increased expression of MGMT mRNA] (PMID 18544905)
- the compound inhibits the reaction [Estradiol results in increased expression of MIR93 mRNA] (PMID 23492819)
- [alpha-Tocopherol co-treated with beta Carotene co-treated with the compound co-treated with Zinc co-treated with Sodium Selenite] results in decreased expression of MKI67 mRNA (PMID 23859036)
- the compound inhibits the reaction [Cyclosporine results in increased expression of MMP2 protein] (PMID 19391111)
- [alpha-Tocopherol co-treated with the compound] inhibits the reaction [sodium arsenite results in increased expression of MMP9 mRNA] (PMID 39325335)
- [alpha-Tocopherol co-treated with the compound] inhibits the reaction [sodium arsenite results in increased expression of MMP9 protein] (PMID 39325335)
- [the compound co-treated with alpha-Tocopherol] inhibits the reaction [sodium arsenite results in increased expression of MMP9 mRNA] (PMID 37704839)
- [the compound co-treated with alpha-Tocopherol] inhibits the reaction [sodium arsenite results in decreased expression of MOB3B mRNA] (PMID 37704839)
- [the compound co-treated with beta Carotene co-treated with alpha-Tocopherol co-treated with Sodium Selenite] inhibits the reaction [Galactosamine results in increased activity of MPO protein] (PMID 31022331)
- the compound inhibits the reaction [Fluorouracil results in increased activity of MPO protein] (PMID 26921358)
- the compound inhibits the reaction [Formaldehyde inhibits the reaction [Lipopolysaccharides results in increased expression of MPO protein]] (PMID 27020608)
- the compound inhibits the reaction [Indomethacin results in increased activity of MPO protein] (PMID 18726076)
- [alpha-Tocopherol co-treated with the compound] inhibits the reaction [sodium arsenite results in increased expression of MVP mRNA] (PMID 39325335)
- [the compound co-treated with ferrous sulfate] results in increased expression of MYB protein (PMID 7593635)
- [the compound co-treated with alpha-Tocopherol] inhibits the reaction [sodium arsenite results in decreased expression of NFE2L2 protein] (PMID 37704839)
- [the compound co-treated with Vitamin E] inhibits the reaction [Diethylhexyl Phthalate results in increased expression of NFE2L2 protein] (PMID 29663635, 29940330)
- the compound inhibits the reaction [Arsenic Trioxide results in decreased expression of NFE2L2 mRNA] (PMID 29297235)
- the compound inhibits the reaction [Estradiol affects the localization of NFE2L2 protein] (PMID 23027624)
- the compound inhibits the reaction [Estradiol inhibits the reaction [NFE2L2 protein binds to SOD3 promoter]] (PMID 23027624)
- the compound inhibits the reaction [Estradiol results in decreased expression of NFE2L2 mRNA] (PMID 23492819)
- the compound inhibits the reaction [Estradiol results in decreased expression of NFE2L2 protein] (PMID 23492819)
- the compound inhibits the reaction [Ethylene Chlorohydrin results in increased expression of NFE2L2 mRNA] (PMID 31585129)
- the compound inhibits the reaction [Ethylene Chlorohydrin results in increased expression of NFE2L2 protein] (PMID 31585129)
- the compound promotes the reaction [Cadmium results in increased expression of NFE2L2 protein] (PMID 22008531)
- the compound promotes the reaction [Fluorouracil affects the localization of NFE2L2 protein] (PMID 26921358)
- the compound inhibits the reaction [Fluorouracil affects the localization of NFKB1 protein] (PMID 26921358)
- the compound inhibits the reaction [nitrofen results in decreased expression of NKX2-1 protein] (PMID 16863852)
- NOG protein inhibits the reaction [ginsenoside Rg3 inhibits the reaction [Dexamethasone inhibits the reaction [[the compound co-treated with beta-glycerophosphoric acid] results in increased expression of RUNX2 protein]]] (PMID 27387537)
- [the compound co-treated with Formaldehyde] results in decreased expression of NOS2 mRNA (PMID 27020608)
- [the compound co-treated with Vitamin E co-treated with beta Carotene co-treated with Copper] inhibits the reaction [Streptozocin results in increased expression of NOS2 mRNA] (PMID 18779489)
- the compound inhibits the reaction [Cyclosporine results in increased expression of NOS2 protein] (PMID 19391111)
- the compound inhibits the reaction [endotoxin, Escherichia coli results in increased expression of NOS2 protein] (PMID 17637181)
- the compound inhibits the reaction [Isoproterenol results in increased expression of NOS2 protein] (PMID 19466570)
- the compound inhibits the reaction [Lipopolysaccharides results in increased expression of NOS2 mRNA] (PMID 15612528)
- the compound inhibits the reaction [Lipopolysaccharides results in increased expression of NOS2 protein] (PMID 17637181)
- the compound inhibits the reaction [nickel sulfate results in increased activity of NOS2 protein] (PMID 23463385)
- the compound inhibits the reaction [Formaldehyde results in decreased expression of NOS3 mRNA] (PMID 27020608)
- the compound inhibits the reaction [lead acetate results in increased expression of NOS3 protein] (PMID 11729227)
- [Vitamin E co-treated with the compound] inhibits the reaction [Dexamethasone results in decreased expression of NOS3 protein] (PMID 20068362)
- [the compound co-treated with Vitamin E] inhibits the reaction [Diethylhexyl Phthalate results in increased expression of NQO1 protein] (PMID 29663635)
- the compound promotes the reaction [Cadmium results in increased expression of NQO1 protein] (PMID 22008531)
- [the compound co-treated with Vitamin E] results in increased expression of NR4A2 protein (PMID 18772553)
- the compound inhibits the reaction [chromium hexavalent ion results in decreased expression of NR5A1 mRNA] (PMID 18602937)
- [the compound co-treated with Vitamin E] inhibits the reaction [mono-(2-ethylhexyl)phthalate affects the localization of OCLN protein] (PMID 29940330)
- the compound inhibits the reaction [Arsenic results in decreased activity of OGDH protein] (PMID 24295472)
- the compound inhibits the reaction [sodium arsenite results in decreased activity of OGDH protein] (PMID 12915223)
- [alpha-Tocopherol co-treated with the compound] inhibits the reaction [sodium arsenite results in increased expression of PADI4 mRNA] (PMID 39325335)
- [the compound co-treated with alpha-Tocopherol] inhibits the reaction [sodium arsenite results in increased expression of PADI4 mRNA] (PMID 37704839)
- the compound inhibits the reaction [Cadmium results in increased cleavage of PARP1 protein] (PMID 19433269)
- the compound inhibits the reaction [Potassium Dichromate results in increased cleavage of PARP1 protein] (PMID 21262251)
- [the compound co-treated with kojic acid co-treated with Diethylnitrosamine] results in increased expression of PCNA protein (PMID 18544905)
- the compound inhibits the reaction [chromium hexavalent ion results in decreased expression of PCNA protein] (PMID 21621607)
- [alpha-Tocopherol co-treated with beta Carotene co-treated with the compound co-treated with Zinc co-treated with Sodium Selenite] results in decreased expression of PDGFRB mRNA (PMID 23859036)
- [alpha-Tocopherol co-treated with beta Carotene co-treated with the compound co-treated with Zinc co-treated with Sodium Selenite] results in decreased expression of PDGFRB protein (PMID 23859036)
- the compound inhibits the reaction [Iodoacetamide affects the activity of PFKFB1 protein] (PMID 6092364)
- [alpha-Tocopherol co-treated with the compound] inhibits the reaction [sodium arsenite results in increased expression of PGAM1 mRNA] (PMID 39325335)
- [the compound co-treated with Vitamin E] inhibits the reaction [Endosulfan results in increased activity of PLAT protein] (PMID 21804306)
- the compound promotes the reaction [Vitamin E results in increased activity of PLAT protein] (PMID 21804306)
- [the compound co-treated with alpha-Tocopherol] inhibits the reaction [sodium arsenite results in increased expression of POMC protein] (PMID 37704839)
- [Iron co-treated with the compound] results in decreased activity of PON1 protein (PMID 16052486)
- [Iron co-treated with the compound] results in decreased expression of PON1 protein (PMID 16052486)
- [the compound co-treated with kojic acid co-treated with Diethylnitrosamine] results in decreased expression of PRDX1 mRNA (PMID 18544905)
- the compound inhibits the reaction [Potassium Dichromate results in decreased expression of PRDX3 mRNA] (PMID 23470461)
- the compound inhibits the reaction [Chlorodiphenyl (54% Chlorine) results in decreased expression of PRL protein] (PMID 16298753)
- the compound inhibits the reaction [chromium hexavalent ion results in decreased expression of PRL protein] (PMID 18602937)
- the compound inhibits the reaction [Formaldehyde results in increased expression of PTGS1 mRNA] (PMID 27020608)
- the compound inhibits the reaction [endotoxin, Escherichia coli results in increased expression of PTGS2 protein] (PMID 17637181)
- the compound inhibits the reaction [Fluorouracil results in increased expression of PTGS2 protein] (PMID 26921358)
- the compound inhibits the reaction [Formaldehyde results in increased expression of PTGS2 mRNA] (PMID 27020608)
- the compound inhibits the reaction [lead acetate results in increased expression of PTGS2 protein] (PMID 22728154)
- the compound inhibits the reaction [Lipopolysaccharides results in increased expression of PTGS2 protein] (PMID 17637181)
- the compound inhibits the reaction [[sodium bisulfite co-treated with sodium sulfite] results in increased expression of PTGS2 protein] (PMID 21873648)
- [Quartz co-treated with the compound] results in increased expression of PTGS2 protein (PMID 17222177)
- the compound inhibits the reaction [[lead acetate results in increased abundance of Lead] which results in decreased expression of PVALB protein] (PMID 31708536)
- [the compound co-treated with alpha-Tocopherol] inhibits the reaction [sodium arsenite results in increased expression of RELA protein] (PMID 37704839)
- the compound inhibits the reaction [Cyclosporine results in increased expression of RELA protein] (PMID 19391111)
- the compound inhibits the reaction [lead acetate affects the localization of RELA protein] (PMID 22728154)
- [alpha-Tocopherol co-treated with the compound] inhibits the reaction [sodium arsenite results in increased expression of RHOA mRNA] (PMID 39325335)
- [alpha-Tocopherol co-treated with the compound] inhibits the reaction [sodium arsenite results in decreased expression of RSRC1 mRNA] (PMID 39325335)
- [the compound co-treated with alpha-Tocopherol] inhibits the reaction [sodium arsenite results in decreased expression of RSRC1 mRNA] (PMID 37704839)
- [the compound co-treated with beta-glycerophosphoric acid] results in increased expression of RUNX2 protein (PMID 27387537)
- [the compound co-treated with Phosphates] results in increased expression of RUNX2 mRNA (PMID 21613385)
- [beta-glycerophosphoric acid co-treated with the compound co-treated with Dexamethasone] affects the expression of RUNX2 mRNA (PMID 27028516)
- Dexamethasone inhibits the reaction [[the compound co-treated with beta-glycerophosphoric acid] results in increased expression of RUNX2 protein] (PMID 27387537)
- ginsenoside Rg3 inhibits the reaction [Dexamethasone inhibits the reaction [[the compound co-treated with beta-glycerophosphoric acid] results in increased expression of RUNX2 protein]] (PMID 27387537)
- Hydrogen Peroxide affects the reaction [[beta-glycerophosphoric acid co-treated with the compound co-treated with Dexamethasone] affects the expression of RUNX2 mRNA] (PMID 27028516)
- Quercetin affects the reaction [Hydrogen Peroxide affects the reaction [[beta-glycerophosphoric acid co-treated with the compound co-treated with Dexamethasone] affects the expression of RUNX2 mRNA]] (PMID 27028516)
- [the compound co-treated with alpha-Tocopherol] inhibits the reaction [sodium arsenite results in decreased expression of SELENOI mRNA] (PMID 37704839)
- the compound promotes the reaction [Vitamin E inhibits the reaction [Endosulfan results in increased activity of SERPINE1 protein]] (PMID 21804306)

Compound: Ascorbic Acid (MeSH D001205)
